Reaction: 3,4-dimethoxybenzaldehyde + 2 H2O = (3,4-dimethoxyphenyl)methanol + H2O2
Mass and charge balanced.

The same reaction in each source database:
- SABIO-RK: H2O2 + Veratryl alcohol = 2 H2O + Veratraldehyde
- ModelSEED: H2O2 + (3,4-dimethoxyphenyl)methanol = 2 H2O + Veratraldehyde

Names: LiP; 1,2-bis(3,4-dimethoxyphenyl)propane-1,3-diol:hydrogen-peroxide oxidoreductase; DIARYLPROPANE-PEROXIDASE-RXN.c; diarylpropane oxygenase; diarylpropane peroxidase; diarylpropane:oxygen,hydrogen-peroxide oxidoreductase (C-C-bond-cleaving); lignin peroxidase; ligninase I; DIARYLPROPANE-PEROXIDASE-RXN.e; versatile peroxidase; unspecific peroxygenase
EC numbers: 1.11.1.14 (lignin peroxidase); 1.11.1.16 (versatile peroxidase); 1.11.2.1 (unspecific peroxygenase)
Source identifiers: SABIO-RK 7028, ModelSEED rxn19474, ModelSEED rxn19475
MetaNetX MNXR133138
